Pathway figure: Diagram of GABABR-mediated potentiation of mGluR1-TRPC3 signaling pathway in cerebellar Purkinje cells
Paper: GABAB Receptors Augment TRPC3-Mediated Slow Excitatory Postsynaptic Current to Regulate Cerebellar Purkinje Neuron Response to Type-1 Metabotropic Glutamate Receptor Activation. Jinbin Tian, et al. Cells. 2018 Aug;7(8):90. PMC6116156, Figure 6
Candidate Homo sapiens genes, from OCR of the figure and alias matching: GABRQ, GABRR1, GABRG1, GABRG2, GABRP, GABRA5, TRPC3, GABRB2, GRM1, GABRR2, GABRB1, GABRA2, GABRA3, GABRE, GABRA1, GABRD, GABRA4, GABRA6, GABRG3, GABRR3, GABRB3

Caption: Diagram of GABABR-mediated potentiation of mGluR1-TRPC3 signaling pathway in cerebellar Purkinje cells. Stimulation of mGluR1 at the dendrites of Purkinje cells activates TRPC3 channels to evoke an excitatory postsynaptic current (EPSC). The EPSC is enhanced if GABABRs expressed on the dendrites of the same Purkinje cell are activated at the same time. The enhanced EPSC is still mediated by mGluR1-TRPC3 coupling, presumably through enhancing mGluR1 function and/or increasing the sensitivity of TRPC3 to mGluR1 mediated signaling in Purkinje cells.
